# PYURF, PIGY upstream reading frame (Macaca mulatta)

Lipid-related gene in the LIPID MAPS Proteome Database (LMP014745). Gene ID 702862. UniProt F6RHL0.

Alternate names: protein preY, mitochondrial;
Map Location: chromosome:5
GO process: GPI anchor biosynthetic process (IEA); positive regulation of metabolic process (IEA)
GO component: endoplasmic reticulum membrane (IEA); glycosylphosphatidylinositol-N-acetylglucosaminyltransferase (GPI-GnT) complex (IEA); mitochondrion (IEA)
Domains: Uncharacterised protein family UPF0434/Trm112